Biomass and maintenance functions in Klebsiella pneumoniae subsp. pneumoniae MGH 78578
Subsystem of iYL1228, a genome-scale metabolic model of Klebsiella pneumoniae subsp. pneumoniae MGH 78578. It holds 3 reactions and 1 gene.

1. ATP maintenance requirement (ATPM), EC 3.6.1.5, 3.6.3.34, 3.6.3.20, 3.6.3.53, 3.6.3.8, 3.6.3.32, 3.6.4.12, 3.6.3.48, 3.6.3.40, 3.6.3.9, 3.6.3.23, 3.6.3.22, 3.6.3.54, 3.6.3.1, 3.6.1.8, 3.6.3.29, 3.6.3.17, 3.6.3.50, 3.6.3.39, 3.6.3.19, 3.6.3.4, 3.6.3.35, 3.6.3.16, 3.6.4.4, 3.6.3.37, 3.6.4.8, 3.6.3.31, 3.6.3.6, 3.6.4.5, 3.6.3.52, 3.6.3.2, 3.6.3.14, 3.6.3.51, 3.6.3.25, 3.6.3.38, 3.6.3.33, 3.6.3.43, 3.6.4.10, 3.6.4.13, 3.6.3.3, 3.6.3.10, 3.6.3.24, 3.6.3.44, 3.6.3.15, 3.6.3.5, 3.6.1.3, 3.6.1.15, 3.6.4.2, 3.6.4.3, 3.6.3.42, 3.6.3.11, 3.6.3.28, 3.6.3.30, 3.6.4.1, 3.6.4.11, 3.6.3.47, 3.6.4.6, 3.6.3.36, 3.6.3.21, 3.6.3.12, 3.6.3.18, 3.6.3.26, 3.6.3.27, 3.6.3.7, 3.6.4.9, 3.6.4.7, 3.6.3.46, 3.6.3.41, 3.6.3.49
   ATP C10H12N5O13P3 + H2O → ADP C10H12N5O10P2 + H+ + Phosphate  (cytosol)

2. Nucleoside-triphosphatase (ATP) (NTP1), EC 3.6.1.5, 3.6.3.34, 3.6.3.20, 3.6.3.53, 3.6.3.8, 3.6.3.32, 3.6.4.12, 3.6.3.48, 3.6.3.40, 3.6.3.9, 3.6.3.23, 3.6.3.22, 3.6.3.54, 3.6.3.1, 3.6.1.8, 3.6.3.29, 3.6.3.17, 3.6.3.50, 3.6.3.39, 3.6.3.19, 3.6.3.4, 3.6.3.35, 3.6.3.16, 3.6.4.4, 3.6.3.37, 3.6.4.8, 3.6.3.31, 3.6.3.6, 3.6.4.5, 3.6.3.52, 3.6.3.2, 3.6.3.14, 3.6.3.51, 3.6.3.25, 3.6.3.38, 3.6.3.33, 3.6.3.43, 3.6.4.10, 3.6.4.13, 3.6.3.3, 3.6.3.10, 3.6.3.24, 3.6.3.44, 3.6.3.15, 3.6.3.5, 3.6.1.3, 3.6.1.15, 3.6.4.2, 3.6.4.3, 3.6.3.42, 3.6.3.11, 3.6.3.28, 3.6.3.30, 3.6.4.1, 3.6.4.11, 3.6.3.47, 3.6.4.6, 3.6.3.36, 3.6.3.21, 3.6.3.12, 3.6.3.18, 3.6.3.26, 3.6.3.27, 3.6.3.7, 3.6.4.9, 3.6.4.7, 3.6.3.46, 3.6.3.41, 3.6.3.49
   ATP C10H12N5O13P3 + H2O → ADP C10H12N5O10P2 + H+ + Phosphate  (cytosol)
   Genes: yjeQ [KPN_04558]

3. Biomass (BIOMASS_)
   0.007 ADP-L-glycero-D-manno-heptose [cytosol] + 0.621 L-Alanine [cytosol] + 0.306 L-Arginine [cytosol] + 0.204 L-Asparagine [cytosol] + 0.31 L-Aspartate [cytosol] + 71.785 ATP C10H12N5O13P3 [cytosol] + 0.0013 Cardiolipin (tetrahexadecanoyl, n-C16:0) [periplasm] + 0.0004 Cardiolipin (tetrahexadec-9-enoyl, n-C16:1) [periplasm] + 0.0002 Cardiolipin (tetraoctadec-11-enoyl, n-C18:1) [periplasm] + 0.117 CTP C9H12N3O14P3 [cytosol] + 0.078 L-Cysteine [cytosol] + 0.017 DATP C10H12N5O12P3 [cytosol] + 0.022 DCTP C9H12N3O13P3 [cytosol] + 0.022 DGTP C10H12N5O13P3 [cytosol] + 0.142 DTDP-L-rhamnose [cytosol] + 0.017 DTTP C10H13N2O14P3 [cytosol] + 0.011 D-Glucosamine 6-phosphate [cytosol] + 0.251 L-Glutamine [cytosol] + 0.304 L-Glutamate [cytosol] + 0.539 Glycine [cytosol] + 0.124 GTP C10H12N5O14P3 [cytosol] + 66.5191 H2O [cytosol] + 0.089 L-Histidine [cytosol] + 0.199 L-Isoleucine [cytosol] + 0.005 3-Deoxy-D-manno-2-octulosonate [cytosol] + 0.383 L-Leucine [cytosol] + 0.0204 2,3,2'3'-Tetrakis(beta-hydroxymyristoyl)-D-glucosaminyl-1,6-beta-D-glucosamine 1,4'-bisphosphate [cytosol] + 0.239 L-Lysine [cytosol] + 0.053 D-Mannose 1-phosphate [cytosol] + 0.095 L-Methionine [cytosol] + 0.011 Two disacharide linked murein units, pentapeptide crosslinked tetrapeptide (A2pm->D-ala) (middle of chain) [periplasm] + 0.01148 Phosphatidylethanolamine (dihexadecanoyl, n-C16:0) [cytosol] + 0.02952 Phosphatidylethanolamine (dihexadecanoyl, n-C16:0) [periplasm] + 0.00364 Phosphatidylethanolamine (dihexadec-9enoyl, n-C16:1) [cytosol] + 0.00936 Phosphatidylethanolamine (dihexadec-9enoyl, n-C16:1) [periplasm] + 0.00224 Phosphatidylethanolamine (dioctadec-11-enoyl, n-C18:1) [cytosol] + 0.00576 Phosphatidylethanolamine (dioctadec-11-enoyl, n-C18:1) [periplasm] + 0.001185 Phosphatidylglycerol (dihexadecanoyl, n-C16:0) [cytosol] + 0.001015 Phosphatidylglycerol (dihexadecanoyl, n-C16:0) [periplasm] + 0.000377 Phosphatidylglycerol (dihexadec-9-enoyl, n-C16:1) [cytosol] + 0.000323 Phosphatidylglycerol (dihexadec-9-enoyl, n-C16:1) [periplasm] + 0.000215 Phosphatidylglycerol (dioctadec-11-enoyl, n-C18:1) [cytosol] + 0.000185 Phosphatidylglycerol (dioctadec-11-enoyl, n-C18:1) [periplasm] + 0.211 L-Phenylalanine [cytosol] + 0.191 L-Proline [cytosol] + 0.444 L-Serine [cytosol] + 0.265 L-Threonine [cytosol] + 0.066 L-Tryptophan [cytosol] + 0.0408 Tetradecanoate (n-C14:0) [cytosol] + 0.066 L-Tyrosine [cytosol] + 0.003 UDPglucose [cytosol] + 0.076 UDPgalactose [cytosol] + 0.001 UDPgalacturonate [cytosol] + 0.107 UTP C9H11N2O15P3 [cytosol] + 0.319 L-Valine [cytosol] → 71.7 ADP C10H12N5O10P2 [cytosol] + 71.7 H+ [cytosol] + 71.7 Phosphate [cytosol] + 0.51169 Diphosphate [cytosol]